Reaction: H(+) (MNXM1) + O2 (MNXM735438) + (24R)-hydroxycholesterol (MNXM737883) + NADPH (MNXM738702) = NADP(+) (MNXM5) + (24R)-7alpha-dihydroxycholesterol (MNXM726660) + H2O (WATER)
Mass and charge balanced.
Compounds:
- H(+) (MNXM1; mnx:PROTON), H, charge 1, SMILES [H+]
- O2 (MNXM735438; chebi:15379), O2, charge 0, SMILES O=O
- (24R)-hydroxycholesterol (MNXM737883; chebi:50516), C27H46O2, charge 0, SMILES CC(C)[C@H](O)CC[C@@H](C)[C@H]1CC[C@H]2[C@@H]3CC=C4C[C@@H](O)CC[C@]4(C)[C@H]3CC[C@]12C
- NADPH (MNXM738702; chebi:57783), C21H26N7O17P3, charge -4, SMILES NC(=O)C1=CN([C@@H]2O[C@H](COP(=O)([O-])OP(=O)([O-])OC[C@H]3O[C@@H](N4C=NC5=C4N=CN=C5N)[C@H](OP(=O)([O-])[O-])[C@@H]3O)[C@@H](O)[C@H]2O)C=CC1
- NADP(+) (MNXM5; chebi:58349), C21H25N7O17P3, charge -3, SMILES NC(=O)C1=CC=C[N+]([C@@H]2O[C@H](COP(=O)([O-])OP(=O)([O-])OC[C@H]3O[C@@H](N4C=NC5=C4N=CN=C5N)[C@H](OP(=O)([O-])[O-])[C@@H]3O)[C@@H](O)[C@H]2O)=C1
- (24R)-7alpha-dihydroxycholesterol (MNXM726660; chebi:50518), C27H46O3, charge 0, SMILES CC(C)[C@H](O)CC[C@@H](C)[C@H]1CC[C@H]2[C@@H]3[C@H](O)C=C4C[C@@H](O)CC[C@]4(C)[C@H]3CC[C@]12C
- H2O (WATER; mnx:WATER), H2O, charge 0, SMILES [H]O[H]

The same reaction in each source database:
- ModelSEED: NADPH + O2 + H+ + (24R)-24-hydroxycholesterol = H2O + NADP + (24R)-cholest-5-ene-3-beta,7-alpha,24-triol

Names: 24-hydroxycholesterol 7alpha-hydroxylase; (24R)-cholest-5-ene-3beta,24-diol,NADPH:oxygen oxidoreductase (7alpha-hydroxylating); 1.14.13.99-RXN.c; 24-hydroxycholesterol 7alpha-monooxygenase; CYP39A1; CYP39A1 oxysterol 7alpha-hydroxylase
EC numbers: 1.14.13.99 (Transferred entry: 1.14.14.26)
Source identifiers: ModelSEED rxn17114
MetaNetX MNXR173932
